Transcription factor: CREB1 (cAMP responsive element binding protein 1) (part 1 of 2)
Species: Homo sapiens
Database: CollecTRI
Content: signed transcription factor to target gene interactions collected from curated and text-mined resources

Activated targets (431):
- TNFSF11: CytReg, ExTRI, GEREDB, NTNU curated (sign from the factor's usual mode); PMID 12364326, 15731115, 16914731, 17053039, 19880655, 23439434
- AKAP8L: TFactS; PMID 14973073
- DOT1L: ExTRI, NTNU curated; PMID 20053791
- ADIPOQ: ExTRI, NTNU curated; PMID 19932681, 23568554
- MUC5AC (mucin 5AC, oligomeric mucus/gel-forming): DoRothEA-A, ExTRI, HTRI, NTNU curated, TRRUST; PMID 17646388, 18676374, 22294049, 24487386
- AGTR1: ExTRI, NTNU curated; PMID 11108142, 24244341
- MITF: DoRothEA-A, ExTRI, GEREDB, NTNU curated, SIGNOR, TRRUST; PMID 10841026, 16327152, 17083486, 18039926, 19067970, 19937254, 21519923, 22496449, 24267286
- ZFP36: TFactS; PMID 14973073
- CTSB: GEREDB (sign from the factor's usual mode); PMID 17724614
- DBH: DoRothEA-A, ExTRI, NTNU curated; PMID 8753872, 9341190, 9763470
- GHRH: GEREDB (sign from the factor's usual mode); PMID 16141355
- GABRA1: ExTRI, NTNU curated (sign from the factor's usual mode); PMID 18180303
- LAPTM4B: ExTRI, NTNU curated, Pavlidis2021, TRRUST; PMID 23469012
- STAR: DoRothEA-A, ExTRI, GEREDB, HTRI, NTNU curated; PMID 12530631, 12790807, 12933667, 15550512, 17065415, 18583320, 19282384, 24708239
- KCNA5: ExTRI, NTNU curated; PMID 23517696
- TIMM50 (translocase of inner mitochondrial membrane 50): ExTRI, NTNU curated (sign from the factor's usual mode); PMID 21621504
- PNPLA6: Pavlidis2021; PMID 23517531
- CLDN11: ExTRI, NTNU curated, Pavlidis2021; PMID 17226765
- GSK3B: TRRUST (sign from the factor's usual mode); PMID 11579131
- HCRTR2: HTRI, Pavlidis2021 (sign from the factor's usual mode); PMID 20156195
- PTCH1: GEREDB; PMID 11171337
- BDKRB1: TRRUST (sign from the factor's usual mode); PMID 10842322
- ARG1: GEREDB; PMID 15465791, 15541310, 17720160
- SKIL: ExTRI, NTNU curated (sign from the factor's usual mode); PMID 17625116
- AANAT: ExTRI, NTNU curated, TFactS; PMID 10949537, 16399907
- AREG: ExTRI, NTNU curated (sign from the factor's usual mode); PMID 22570239
- EDN1: TFactS; PMID 14973073
- NFYA: ExTRI (sign from the factor's usual mode); PMID 24041570
- FOS: DoRothEA-A, ExTRI, GEREDB, NTNU curated, Pavlidis2021, SIGNOR, TRRUST; PMID 11739600, 12137955, 12231642, 12432566, 12760745, 12773552, 15607527, 16785536, 17668895, 18172855, 18180320, 1840296 and 7 more
- FSHB: ExTRI, NTNU curated; PMID 18550775, 20008557, 21986493, 23393127, 8592521
- HSPA1A: ExTRI, NTNU curated, Pavlidis2021; PMID 24041570
- ASAH1 (N-acylsphingosine amidohydrolase 1): NTNU curated; PMID 19298866
- hsa-miR-132-3p: GEREDB (sign from the factor's usual mode); PMID 19557767, 19850129
- CD69: GEREDB (sign from the factor's usual mode); PMID 12385031
- DIABLO: GEREDB (sign from the factor's usual mode); PMID 17320350
- HK2: ExTRI, NTNU curated; PMID 20958264
- SDS: ExTRI, NTNU curated (sign from the factor's usual mode); PMID 9989941
- AVP: GEREDB; PMID 15089973, 9389510
- CCND1 (cyclin D1): ExTRI, NTNU curated; PMID 10201372, 10915780, 12391146, 12504100, 14764597, 15116100, 16503642, 16522741, 18713830, 18957421, 18988190, 22271686 and 4 more
- HLA-E: NTNU curated (sign from the factor's usual mode); PMID 15461447, 16730065
- TF: ExTRI, NTNU curated; PMID 11466227, 8592521
- BCL2: DoRothEA-A, ExTRI, HTRI, NTNU curated, Pavlidis2021, SIGNOR, TRRUST; PMID 10542244, 10753867, 11495901, 12032828, 12374787, 12603823, 12679364, 15140194, 15962308, 16982684, 17219413, 17290286 and 6 more
- PKM: SIGNOR; PMID 16308421, 20577053
- SOD2: ExTRI, NTNU curated (sign from the factor's usual mode); PMID 17965603
- NKX6-2: TFactS; PMID 14973073
- CCL2: ExTRI, NTNU curated (sign from the factor's usual mode); PMID 19738286
- CCL3: CytReg (sign from the factor's usual mode); PMID 24038085
- GRPR: GEREDB, TRRUST; PMID 18483184
- GSTP1: ExTRI, GEREDB, NTNU curated; PMID 12210727
- GAD2: ExTRI, NTNU curated (sign from the factor's usual mode); PMID 20739478
- ATP2A2: GEREDB; PMID 8977381
- SCARB1: ExTRI, GEREDB, NTNU curated; PMID 16298471
- ALAS2: ExTRI, NTNU curated; PMID 10600163, 11139395
- ATF5: TFactS; PMID 14973073
- ETV2: ExTRI, NTNU curated, Pavlidis2021; PMID 22267325, 23185546
- HSPA1B: Pavlidis2021; PMID 24041570
- ESR2: GEREDB; PMID 14500565
- CPT1A: ExTRI, NTNU curated; PMID 12107181
- CCL26 (C-C motif chemokine ligand 26): ExTRI, NTNU curated; PMID 21325281
- SCD: ExTRI, NTNU curated; PMID 23637738
- NLRP1: ExTRI, NTNU curated; PMID 15285719
- POU2AF1: GEREDB, TFactS; PMID 10843692, 18775326
- MMP1 (matrix metallopeptidase 1): ExTRI, NTNU curated; PMID 23775082
- DYRK1B: ExTRI, NTNU curated; PMID 24590896
- TPT1: ExTRI, NTNU curated (sign from the factor's usual mode); PMID 16859841
- IL13 (interleukin 13): ExTRI, NTNU curated; PMID 17166845
- CCNC: Pavlidis2021; PMID 19683536
- CTNNB1 (catenin beta 1): SIGNOR; PMID 10775268
- FILIP1L: ExTRI, NTNU curated (sign from the factor's usual mode); PMID 21693594
- CARS1: TFactS; PMID 14973073
- PENK: ExTRI, GEREDB, NTNU curated (sign from the factor's usual mode); PMID 8170480
- MUC4: ExTRI, GEREDB, NTNU curated, SIGNOR, TRRUST; PMID 11418607, 19757157
- CD2AP: ExTRI, GEREDB, NTNU curated; PMID 18396147
- NOX5: ExTRI, NTNU curated; PMID 16707484
- EGR3: ExTRI, NTNU curated; PMID 23318675
- FZD6: ExTRI, NTNU curated (sign from the factor's usual mode); PMID 21937024
- VIP: DoRothEA-A, ExTRI, NTNU curated, TRRUST; PMID 1347642, 1847391
- GADD45B: ExTRI, NTNU curated; PMID 22607375
- HLA-DQB1: TRRUST (sign from the factor's usual mode); PMID 1324879
- SPP1: ExTRI, NTNU curated, TFactS; PMID 17413042, 20587945, 20965237, 21276840, 21467818
- ABCA1: ExTRI, GEREDB, NTNU curated; PMID 16373613
- RB1 (RB transcriptional corepressor 1): ExTRI, NTNU curated; PMID 12665587
- ADCYAP1: ExTRI, NTNU curated; PMID 16006741, 24018543
- IFNG: CytReg, DoRothEA-A, ExTRI, HTRI, NTNU curated, Pavlidis2021, TFactS, TRRUST; PMID 11907114, 12626576, 12928400, 15879136, 16713974, 18641343, 20006311, 20685939, 20979795, 22413812, 7759501, 9503023 and 1 more
- DUSP1: ExTRI, NTNU curated, TFactS; PMID 14973073, 18625721, 24126911
- MYF5: SIGNOR; PMID 21902831
- ERBB2: TRRUST (sign from the factor's usual mode); PMID 10698518
- MIF (macrophage migration inhibitory factor): ExTRI, NTNU curated; PMID 18034423, 9605932
- AR (androgen receptor): ExTRI, NTNU curated, TRRUST; PMID 15994978, 16088955, 21457548
- BCL2L1: GEREDB, SIGNOR; PMID 11450946, 16205321, 18830594
- CYP11B2: ExTRI, NTNU curated, TRRUST; PMID 11196473, 20097716, 21249615
- G6PC1: DoRothEA-A, ExTRI, NTNU curated, SIGNOR; PMID 11544200, 12760745, 15388792, 17635106, 19583954, 20022930, 26652733
- PSENEN (presenilin enhancer, gamma-secretase subunit): ExTRI, NTNU curated, TFactS; PMID 16449647
- EXO1: GEREDB (sign from the factor's usual mode); PMID 12531389
- AGER: GEREDB; PMID 12167613
- HNF4A: GEREDB; PMID 20670916
- NTS: TRRUST (sign from the factor's usual mode); PMID 7791794
- LTB: NTNU curated (sign from the factor's usual mode); PMID 21248773
- CARTPT: ExTRI, GEREDB, NTNU curated; PMID 12117553, 16146347, 19046951, 19258027, 20451507
- HMOX1: ExTRI, NTNU curated, TRRUST; PMID 14523007, 17313370, 19534727
- TGFB2: CytReg, ExTRI, GEREDB, NTNU curated; PMID 10567368, 11776974, 20629536
- CHAC1: ExTRI, NTNU curated (sign from the factor's usual mode); PMID 23615711
- CXCL8: CytReg, ExTRI, NTNU curated; PMID 17471497, 22031759, 24038085
- USF2: ExTRI, GEREDB, NTNU curated; PMID 17955499
- NF1: ExTRI, NTNU curated, TRRUST (sign from the factor's usual mode); PMID 10435592, 11175282
- EXOSC6: TFactS; PMID 14973073
- HTT: ExTRI, NTNU curated (sign from the factor's usual mode); PMID 22399227
- ORMDL3 (ORMDL sphingolipid biosynthesis regulator 3): ExTRI, NTNU curated; PMID 22546552, 23577138, 24204796
- NPC1: ExTRI, NTNU curated (sign from the factor's usual mode); PMID 12554781
- CALCA: ExTRI, GEREDB, NTNU curated; PMID 20534813
- CHGA: ExTRI, GEREDB, NTNU curated, SIGNOR; PMID 10197763, 10567198, 10570944, 12456801, 17889508, 22449227, 9276735, 9466982, 9658190, 9852054
- SIK1: ExTRI, NTNU curated (sign from the factor's usual mode); PMID 24106266
- DIO2: DoRothEA-A, ExTRI, NTNU curated (sign from the factor's usual mode); PMID 12082130, 21704117
- GH1: ExTRI, GEREDB, NTNU curated; PMID 16293792, 22890843
- RAB25: ExTRI, HTRI, NTNU curated; PMID 21075212
- ATP1A1: GEREDB (sign from the factor's usual mode); PMID 7659506
- KDM3A: ExTRI, NTNU curated; PMID 22820505
- CCR5: ExTRI, NTNU curated; PMID 18511806, 24832521
- TGFB1: CytReg; PMID 27279449
- NR4A2: ExTRI, NTNU curated; PMID 11884470, 12114266, 22294685
- FOXO3: IntAct (sign from the factor's usual mode); PMID 24298014
- CCK: ExTRI, GEREDB, NTNU curated, TRRUST; PMID 10960361, 15030385, 15073527, 20226774
- CHRD (chordin): GEREDB; PMID 18675264
- RRM2B: TRRUST (sign from the factor's usual mode); PMID 11978967
- ACACA: TRRUST; PMID 19842072
- BMP2: ExTRI, NTNU curated; PMID 21695256
- PDLIM7: ExTRI, NTNU curated; PMID 9445037
- TRH: DoRothEA-A, ExTRI, NTNU curated, TRRUST; PMID 11134186, 12113951, 18427988, 20136691, 9827656
- PEBP1: ExTRI, NTNU curated; PMID 24386147
- RP1: TRRUST (sign from the factor's usual mode); PMID 11593399
- PNOC: ExTRI, GEREDB, NTNU curated (sign from the factor's usual mode); PMID 12203390, 22542942
- AICDA: GEREDB (sign from the factor's usual mode); PMID 17645870
- SULT4A1: ExTRI, NTNU curated; PMID 20571078
- MC2R: ExTRI, NTNU curated, TRRUST; PMID 17712720
- BRCA1 (BRCA1 DNA repair associated): ExTRI, NTNU curated; PMID 11704836, 18160048, 19882681, 23447579, 9528858
- ATP6V0B: TFactS; PMID 14973073
- ESR1: Pavlidis2021 (sign from the factor's usual mode); PMID 20023170
- PSEN1: ExTRI, NTNU curated, TRRUST; PMID 11116137
- NDC80: GEREDB, TRRUST; PMID 17822787
- INHA (inhibin subunit alpha): ExTRI, NTNU curated (sign from the factor's usual mode); PMID 16269517
- FGF2: ExTRI, NTNU curated (sign from the factor's usual mode); PMID 23485603
- KCNC3: GEREDB; PMID 20211981
- PDE4D: GEREDB (sign from the factor's usual mode); PMID 15937214
- TTPA: ExTRI, NTNU curated; PMID 23079030
- GNRHR: ExTRI, NTNU curated; PMID 11466226
- FKTN: ExTRI, GEREDB, NTNU curated (sign from the factor's usual mode); PMID 15893581
- UQCRQ: IntAct (sign from the factor's usual mode); PMID 24315104
- PCSK1: DoRothEA-A, HTRI, SIGNOR, TRRUST; PMID 8999965
- HMGCR: GEREDB (sign from the factor's usual mode); PMID 15644462
- LDHA: ExTRI, NTNU curated, Pavlidis2021 (sign from the factor's usual mode); PMID 7998973, 9632793
- PAH: ExTRI, NTNU curated (sign from the factor's usual mode); PMID 11762195
- POLL (DNA polymerase lambda): ExTRI, NTNU curated; PMID 17099721
- AQP3: ExTRI, GEREDB, NTNU curated, TRRUST (sign from the factor's usual mode); PMID 18495115
- MRPL49: IntAct (sign from the factor's usual mode); PMID 24315104
- LDHC: ExTRI, GEREDB, NTNU curated (sign from the factor's usual mode); PMID 18930904
- PTHLH (parathyroid hormone like hormone): ExTRI, NTNU curated (sign from the factor's usual mode); PMID 17321669
- MMP28: ExTRI (sign from the factor's usual mode); PMID 20144149
- GCH1: ExTRI, NTNU curated, SIGNOR; PMID 16149046, 19447893
- ADRA1A: TRRUST (sign from the factor's usual mode); PMID 10520459
- SPRY2: ExTRI, NTNU curated, TRRUST; PMID 14644509, 17599098
- HLA-DRA: ExTRI, NTNU curated (sign from the factor's usual mode); PMID 16730065
- CREM: ExTRI, NTNU curated; PMID 11988318
- STMN1: TRRUST (sign from the factor's usual mode); PMID 23000483
- OPALIN: GEREDB; PMID 17442045
- REST: GEREDB (sign from the factor's usual mode); PMID 20697351
- IRF7: TFactS; PMID 14973073
- SQSTM1 (sequestosome 1): TFactS; PMID 14973073
- PTGS2: ExTRI, NTNU curated, TFactS, TRRUST; PMID 11092885, 11526505, 11668179, 14645533, 15213229, 15221958, 15289885, 16007171, 16256955, 16319525, 17186551, 17505916 and 13 more
- CD3D: GEREDB (sign from the factor's usual mode); PMID 8144959
- FOXA1: ExTRI, NTNU curated, TRRUST (sign from the factor's usual mode); PMID 22577344
- DCT: TFactS; PMID 1999537
- KMT2A: GEREDB (sign from the factor's usual mode); PMID 11259575
- FOSL1: ExTRI, NTNU curated (sign from the factor's usual mode); PMID 17082637
- GADD45G: ExTRI, NTNU curated; PMID 22607375
- LDLR: ExTRI, NTNU curated; PMID 12235180
- KLK3 (kallikrein related peptidase 3): ExTRI, NTNU curated (sign from the factor's usual mode); PMID 15691881
- CYP51A1: ExTRI, NTNU curated; PMID 12145339, 16123160
- SLC1A3 (solute carrier family 1 member 3): ExTRI, NTNU curated (sign from the factor's usual mode); PMID 18371048
- TFRC: TFactS; PMID 14973073
- CRH: ExTRI, NTNU curated; PMID 12062896, 16740657, 17289845, 19416907, 20472145, 24065704
- CCKBR: GEREDB (sign from the factor's usual mode); PMID 17889508
- NRF1: ExTRI, NTNU curated, Pavlidis2021, TRRUST; PMID 20587593
- COP1: ExTRI (sign from the factor's usual mode); PMID 18815134
- GSK3A: TRRUST (sign from the factor's usual mode); PMID 11579131
- CD59: ExTRI, NTNU curated; PMID 24338025
- AKT1: ExTRI, NTNU curated; PMID 17152074
- GCM1: ExTRI, NTNU curated; PMID 18495750
- CCN2: ExTRI (sign from the factor's usual mode); PMID 20053791
- MYOD1: SIGNOR; PMID 21902831
- CYP17A1: TRRUST (sign from the factor's usual mode); PMID 2543297
- ANG: ExTRI, NTNU curated; PMID 10231433
- FSCN1: ExTRI, NTNU curated (sign from the factor's usual mode); PMID 19340314
- CDK11A: TFactS; PMID 15087126
- CCN1: ExTRI, GEREDB, NTNU curated, TFactS (sign from the factor's usual mode); PMID 14973073, 19632997, 20191585
- OPRM1: ExTRI, NTNU curated; PMID 14645671
- SRPK2: TFactS; PMID 14973073
- STAT5A: GEREDB; PMID 12091337
- BDNF: DoRothEA-A, ExTRI, GEREDB, NTNU curated, SIGNOR, TRRUST; PMID 11377882, 11719924, 14735135, 16337876, 17164818, 17456785, 17599098, 18063565, 19046370, 19712055, 20100784, 21335064 and 7 more
- OXNAD1: IntAct (sign from the factor's usual mode); PMID 24315104
- GABPA: TRRUST (sign from the factor's usual mode); PMID 10585419
- PPP3CA: NTNU curated, Pavlidis2021 (sign from the factor's usual mode); PMID 18819928, 19632997
- FMR1: ExTRI, NTNU curated (sign from the factor's usual mode); PMID 16500891
- FOSB: ExTRI, GEREDB, NTNU curated, Pavlidis2021; PMID 11739600, 22649236
- PPP2R2B: ExTRI, NTNU curated, TRRUST; PMID 20533062
- CIDEC: ExTRI, NTNU curated; PMID 23220584
- HES1: SIGNOR; PMID 14614508
- NTRK2: ExTRI, NTNU curated; PMID 15234351, 17553693
- TPO: ExTRI, NTNU curated; PMID 10976922
- HIF1A: ExTRI, NTNU curated (sign from the factor's usual mode); PMID 17721610
- TIGAR: ExTRI, NTNU curated; PMID 24036271
- GEM: ExTRI, NTNU curated (sign from the factor's usual mode); PMID 24586148
- RRM2: ExTRI, NTNU curated (sign from the factor's usual mode); PMID 11978967
- LYL1: TRRUST; PMID 23000483
- IL5RA: ExTRI, NTNU curated, TRRUST (sign from the factor's usual mode); PMID 9742933
- SST: ExTRI, GOA, NTNU curated; PMID 1347642, 1350057, 1352885, 1655749, 1974651, 7745688, 7799950, 8393039, 8794339
- IL2: CytReg, ExTRI, NTNU curated, TFactS, TRRUST; PMID 11238674, 11313407, 12370343, 12432566, 12626549, 15993752, 17548609, 8670878, 8814256
- CXCR4: TRRUST (sign from the factor's usual mode); PMID 11874984
- CD14: ExTRI, NTNU curated; PMID 17327484
- NRN1: ExTRI, NTNU curated (sign from the factor's usual mode); PMID 14664806
- SLC2A1: GEREDB; PMID 18154738
- FN1: DoRothEA-A, ExTRI, GEREDB, HTRI, NTNU curated; PMID 12372774, 1320003, 1404598, 15608673, 15908479, 1845987, 2170405, 22357921, 2542772, 8648265, 8803927
- THOP1: GEREDB (sign from the factor's usual mode); PMID 12911328
- CDKN1A: ExTRI, NTNU curated (sign from the factor's usual mode); PMID 14520699, 21295542, 25379405
- NOCT (nocturnin): ExTRI, NTNU curated, TFactS (sign from the factor's usual mode); PMID 12370297
- LPL: ExTRI, NTNU curated; PMID 20693566
- IBSP: ExTRI, GEREDB, NTNU curated; PMID 18088579, 22492284
- ETV6: TFactS; PMID 14973073
- AQP2: ExTRI, NTNU curated (sign from the factor's usual mode); PMID 21773745
- GALR1 (galanin receptor 1): ExTRI, GEREDB, NTNU curated; PMID 11145992, 15934937
- SPRR1B: HTRI (sign from the factor's usual mode); PMID 20042643
- MYB: ExTRI, NTNU curated (sign from the factor's usual mode); PMID 10397175
- MCAM: ExTRI, NTNU curated; PMID 19703903
